Text mining of the figure suggests these Homo sapiens genes: GRIA2, PDE3A, RELA, GSK3B, NOS2, HTR2A, PTGES, INSR, ADRB2, PRKCA, SCN5A, IL4, CCNA2, HSP90AA1, ADRA2A, PPARD, PTGER3, NCOA2, MMP2, F7, PIK3CG, PTGS2, IL6, DPP4, IL10, EGFR, LTA4H, NOS3, CHRM2, TNF, BCL2, TP53, SELE, IFNG, CRP, MMP9, VEGFA, CD40LG, MMP3, ABCG2, RXRA, PLAT, F10, CCL2, THBD, PPARA, MPO, F3

Caption: Compound-target network. The purple nodes indicate the 6 active chemical compounds with degrees from 58 to 19. The other nodes indicate corresponding targets for atherosclerosis. The lines indicate the interaction between these chemical active compounds and targets.
Paper: Ginkgo Biloba Leaf Extract Attenuates Atherosclerosis in Streptozotocin-Induced Diabetic ApoE-/- Mice by Inhibiting Endoplasmic Reticulum Stress via Restoration of Autophagy through the mTOR Signaling Pathway. Jinfan Tian, et al. Oxid Med Cell Longev. 2019;2019:8134678. PMC6442448, F1
Pathway figure: Compound-target network
